EC 3.8.1.5: haloalkane dehalogenase (BRENDA) (part 7 of 9)
Reaction: 1-Haloalkane + H2O = a primary alcohol + halide

Protein in Xanthobacter autotrophicus GJ10: GJ10 [Keuning 1985, Verschueren 1993a, Verschueren 1993b, Verschueren 1993c, Prince 1994, Schanstra 1996, Pries 1995, Schindler 1999]; studied in [Franken 1991, Rozeboom 1988, Westerbeek 2012]; dhlA (P22643) (GJ10) [Krooshof 1998, Damborsky 1999, Lau 2000]; dhlA (P22643) (enzyme DhlA) [Kmunicek 2001, Bohac 2002]; dhlA (P22643) [Murugan 2009, Mena-Benitez 2008, Kokkonen 2018, Daud 2019]; gene dhlA [Koudelakova 2011]; dhlA (P22643) (gene dhlA) [Nagata 2015]
Natural substrates and products in Xanthobacter autotrophicus GJ10: 1,2-dichloroethane + H2O -> 2-chloroethanol + chloride [Schanstra 1996, Pries 1995]; n-haloalkanes + H2O -> primary alcohols + halide (broad substrate range) [Pries 1995, Krooshof 1998]
Substrates and products in Xanthobacter autotrophicus GJ10: 1,2-dichloroethane + H2O -> 2-chloroethanol + chloride (highest activity) [Keuning 1985]; 1-chloropropane + H2O -> propanol + chloride (51% of the activity with 1,2-dichloroethane) [Keuning 1985]; chloroethane + H2O -> ethanol + chloride (24% of the activity with 1,2-dichloroethane) [Keuning 1985]; chloromethane + H2O -> methanol + chloride (28% of the activity with 1,2-dichloroethane) [Keuning 1985]; haloalkane + H2O -> alcohol + halide (n-halogenated C1 to C4 alkanes, including chlorinated, brominated and iodinated compounds) [Keuning 1985]; haloalkane + H2O -> alcohol + halide [Franken 1991, Verschueren 1993a, Verschueren 1993b, Verschueren 1993c, Rozeboom 1988, Schanstra 1996, Pries 1995, Krooshof 1998, Schindler 1999]; 1,2-dichloroethane + H2O -> 2-chloroethanol + chloride [Verschueren 1993c, Krooshof 1998, Schindler 1999, Lau 2000, Kmunicek 2001, Murugan 2009, Mena-Benitez 2008]; haloalkane + H2O -> alcohol + halide (broad specificity) [Prince 1994]; 1,2-dibromoethane + H2O -> 2-bromoethanol + bromide [Schanstra 1996, Pries 1995, Krooshof 1998, Kmunicek 2001]; 1-chlorohexane + H2O -> hexanol + chloride [Schanstra 1996]; 1,3-dibromo-2-propanol + H2O -> 3-bromo-1,2-propandiol [Schindler 1999]; 1-chlorobutane + H2O -> butanol + chloride [Schindler 1999]; 2-bromoethanol + H2O -> ethanol + bromide [Schindler 1999, Kmunicek 2001]; haloalkane + H2O -> alcohol + halide (comparison of substrate specificities and classification) [Damborsky 1999]; 1,2-dibromopropane + H2O -> 2-bromopropan-1-ol + bromide [Kmunicek 2001]; substrate specificity analysis, overview [Kmunicek 2001]; 1-chlorobutane + H2O -> n-butanol + chloride [Bohac 2002]; 1-haloalkane + H2O -> primary alcohol + halide [Bohac 2002]; 1,2-dichloroethane + H2O -> ? (high activity) [Koudelakova 2011]; 1,3-dichloropropane + H2O -> ? (high activity) [Koudelakova 2011]; 1-chlorobutane + H2O -> 1-butanol + chloride [Koudelakova 2011]; 1-iodobutane + H2O -> 1-butanol + iodide [Koudelakova 2011]; substrate specificity, overview [Koudelakova 2011]; 1,2,3-trichloropropane + H2O -> ? (low activity) [Westerbeek 2012]; the enzyme catalyses the conversion of prochiral short-chain dihaloalkanes and a meso dihaloalkane, yielding enantioenriched haloalcohols, single enzyme tandem conversion of a prochiral or meso dihaloalkane to chiral haloalcohol and prochiral or meso diol, substrate specificity, overview. Poor activity with 1,3-dibromo-2-methylpropane, 1,3-dibromo-2-phenylpropane, and meso-2,3-dibromobutane [Westerbeek 2012]
Substrates and products in Xanthobacter autotrophicus GJ10: 1,2-dichloroethane + H2O -> 2-chloro-1-ethanol + chloride [Kokkonen 2018]; 1,3-dibromopropane + H2O -> 3-bromopropanol + bromide [Daud 2019]

Protein in Sphingomonas paucimobilis UT26: UT26 [Nagata 1999, Nagata 1997, Marek 2000, Smatanova 1999, Damborsky 1999]; enzyme LinB [Bohac 2002, Oakley 2002, Oakley 2004, Chaloupkova 2003]; studied in [Nagata 2005, Kmunicek 2005, Westerbeek 2012]; linB (P51698) (expression in Pichia pastoris) [Nakamura 2006]
Natural substrates and products in Sphingomonas paucimobilis UT26: 1,3,4,6-tetrachloro-1,4,cyclohexadiene + 2 H2O -> 2,5-dichloro-2,5-cyclohexadiene-1,4-diol + 2 chloride [Nagata 1999]; n-haloalkanes + H2O -> primary alcohols + halide (broad substrate range) [Nagata 1999, Marek 2000, Smatanova 1999]
Substrates and products in Sphingomonas paucimobilis UT26: 1-chlorodecane + H2O -> decanol + chloride [Nagata 1999]; 2-chlorobutane + H2O -> 2-butanol + chloride [Nagata 1999]; haloalkane + H2O -> alcohol + halide [Nagata 1999]; 1,2-dibromoethane + H2O -> 2-bromoethanol + bromide [Nagata 1997, Chaloupkova 2003, Nakamura 2006]; 1,2-dichloroethane + H2O -> 2-chloroethanol + chloride [Nagata 1997, Chaloupkova 2003]; 1-chlorobutane + H2O -> butanol + chloride [Nagata 1997]; haloalkane + H2O -> alcohol + halide (broad specificity) [Nagata 1997, Marek 2000, Smatanova 1999]; haloalkane + H2O -> alcohol + halide (alpha,omega-dihalogenated ethanes, preference for long-chain haloalkanes) [Nagata 1997]; haloalkane + H2O -> alcohol + halide (comparison of substrate specificities and classification) [Damborsky 1999]; 1-chlorobutane + H2O -> n-butanol + chloride [Bohac 2002, Oakley 2002]; 1-haloalkane + H2O -> primary alcohol + halide [Bohac 2002]; 1,2-dichloroethane + H2O -> 2-chloroethanol + chloride (low activity) [Oakley 2002]; 1,2-dichloropropane + H2O -> 2-chloropropan-1-ol + chloride (low activity) [Oakley 2002]; 1-chloro-2,2-dimethylpropane + H2O -> 2,2-dimethylpropan-1-ol + chloride [Oakley 2004]; 1,2,3-trichloropropane + H2O -> 2,3-dichloro-1-propanol + chloride [Chaloupkova 2003]; 1,2-dichloropropane + H2O -> 2-chloropropan-1-ol + chloride [Chaloupkova 2003]; substrate specificity is influenced by the size and shape of their entrance tunnel, surface residue Leu177 is involved and located at the tunnel opening [Chaloupkova 2003]; 1-chlorohexane + H2O -> hexanol + chloride (best substrate) [Nagata 2005]; beta-hexachlorocyclohexane + H2O -> 2,3,4,5,6-pentachlorocyclohexanol + chloride (ratio kcat/KM is two orders of magnitude lower than for best substrate 1-chlorohexane. Product is not further degraded) [Nagata 2005]; 1,3-dibromopropane + H2O -> 3-bromo-1-propanol + bromide [Kmunicek 2005]; 1-chloroheptane + H2O -> heptanol + chloride [Kmunicek 2005]; 1-chlorohexane + H2O -> hexanol + chloride [Kmunicek 2005]; 1-chlorooctane + H2O -> octanol + chloride [Kmunicek 2005]; quantitative analysis of substrate specificity [Kmunicek 2005]; 1-chlorobutane + H2O <=> butanol + chloride [Nakamura 2006]; 1,2,3-trichloropropane + H2O -> ? [Westerbeek 2012]; 1,3,4,6-tetrachloro-1,4-cyclohexadiene + H2O -> ? [Westerbeek 2012]; 1,3-dibromo-2-phenylpropane + H2O -> ? (desymmetrisation of a dihaloalkane is followed by kinetic resolution of the chiral haloalcohol that is produced in the first step, increase of the enantiomeric excess of the respective haloalcohol) [Westerbeek 2012]
Substrates and products in Sphingomonas paucimobilis UT26: the enzyme catalyses the conversion of prochiral short-chain dihaloalkanes and a meso dihaloalkane, yielding enantioenriched haloalcohols, single enzyme tandem conversion of a prochiral or meso dihaloalkane to chiral haloalcohol and prochiral or meso diol, substrate specificity, overview [Westerbeek 2012]

Protein in Arthrobacter sp.: studied in [Scholtz 1987, Damborsky 1997]; gene dhaA [Nagata 2015]
Substrates and products in Arthrobacter sp.: 1-bromo-2-methylpropane + H2O -> 2-methylpropanol + bromide [Scholtz 1987]; 1-bromopropane + H2O -> propanol + bromide [Scholtz 1987]; 1-chlorobutane + H2O -> 1-butanol + chloride [Scholtz 1987]; 1-chlorohexane + H2O -> 1-hexanol + chloride [Scholtz 1987]; 1-chloropentane + H2O -> 1-pentanol + chloride [Scholtz 1987]; 1-chloropropane + H2O -> propanol + chloride [Scholtz 1987]; 1-iodoethane + H2O -> ethanol + iodide [Scholtz 1987]; 1-iodopropane + H2O -> propanol + iodide [Scholtz 1987]; haloalkane + H2O -> alcohol + halide (overview) [Scholtz 1987]; haloalkane + H2O -> alcohol + halide (broad specificity) [Scholtz 1987]; haloalkane + H2O -> alcohol + halide (substrate range includes at least 50 halogenated compounds, 1-chloroalkanes C3 to C10, 1-bromoalkanes C1 to C9, 1-iodoalkanes C1 to C7, no 1-fluoroalkane, subterminally substituted, branched-chain and non-saturated haloalkanes, halogenated aromatic substrates, e.g. bromobenzene and benzyl bromide, several alpha,omega-dihaloalkanes are subject to double dehalogenation) [Scholtz 1987]; haloalkane + H2O -> alcohol + halide [Damborsky 1997]
Inhibitors (-) in Arthrobacter sp.: 4-hydroxymercuribenzoate (weak) [Scholtz 1987]; CuSO4 [Scholtz 1987]; Phenylmercuriacetate [Scholtz 1987]
KM in Arthrobacter sp.: 0.02 mM for 1-Bromopropane [Scholtz 1987]; 0.04 mM for 1-Chlorohexane [Scholtz 1987]; 0.05 mM for 1-Chloropentane [Scholtz 1987]; 0.06 mM for 1-Chlorobutane [Scholtz 1987]; 0.08 mM for 1-Iodopropane [Scholtz 1987]; 0.15 mM for 1-bromo-2-methylpropane [Scholtz 1987]; 0.2 mM for 1-iodoethane [Scholtz 1987]; 1.2 mM for 1-Chloropropane [Scholtz 1987]
Function in Arthrobacter sp.: evolution (the enzyme belongs to the alpha/beta-hydrolase superfamily, subgroup II of HLDs) [Nagata 2015]
Molecular weight in Arthrobacter sp.: 37000 Da (gel filtration, amino acid composition) [Scholtz 1987]
pH optimum in Arthrobacter sp.: 8.5-11 [Scholtz 1987]
Temperature optimum in Arthrobacter sp.: 50 °C (about) [Scholtz 1987]
Cloning in Arthrobacter sp.: phylogenetic analysis and tree [Nagata 2015]
Purification in Arthrobacter sp.: strain HA1 [Scholtz 1987]
Names used in Arthrobacter sp.: DhaA [Nagata 2015]; HLD [Nagata 2015]

Protein in Mycobacterium avium: dhmA (Q73Y99) (expression in Rhodococcus erythropolis IAM 1399) [Pavlova 2006]; studied in [Chovancova 2007]; dhmA (Q93K00) (gene dhmA) [Nagata 2015]
Reaction and mechanism in Mycobacterium avium: 1-haloalkane + H2O = a primary alcohol + halide (catalytic triad consists of D123, H279, D250, with a first halide-stabilizing W124 and a secong stabilizing residue W164. Two-step reaction mechanism) [Pavlova 2006]
Natural substrates and products in Mycobacterium avium: 1-haloalkane + H2O -> a primary alcohol + halide [Pavlova 2006]; 1-haloalkane + H2O -> a primary alcohol + halide (subfamily HLD-I, substrates small, terminally halogenated) [Chovancova 2007]
Substrates and products in Mycobacterium avium: 1,2-dichloroethane + H2O -> ? [Pavlova 2006]; 1-bromobutane + H2O -> n-butanol + bromide [Pavlova 2006]; 1-bromobutane + H2O -> 1-butanol + bromide [Pavlova 2006]
Specific activity in Mycobacterium avium: 0.00066 µmol/min/mg (1,2-dichloroethane) [Pavlova 2006]; 0.6 µmol/min/mg (1-bromobutane) [Pavlova 2006]
Function in Mycobacterium avium: evolution (the enzyme belongs to the alpha/beta-hydrolase superfamily, subgroup I of HLDs) [Nagata 2015]
Variants in Mycobacterium avium: D123A (no enzymic activity) [Pavlova 2006]; D123A (mutant to verify catalytic relevant residues, no statistically significant activity is detected) [Pavlova 2006]; D250A (no enzymic activity) [Pavlova 2006]; D250A (mutant to verify catalytic relevant residues, no statistically significant activity is detected) [Pavlova 2006]; H279A (no enzymic activity) [Pavlova 2006]; H279A (mutant to verify catalytic relevant residues, no statistically significant activity is detected) [Pavlova 2006]; W124L (no enzymic activity) [Pavlova 2006]; W124L (mutant to verify catalytic relevant residues, no statistically significant activity is detected) [Pavlova 2006]; W164L (no enzymic activity) [Pavlova 2006]; W164L (mutant to verify catalytic relevant residues, no statistically significant activity is detected) [Pavlova 2006]
Molecular weight in Mycobacterium avium: 36000 Da (determined by SDS-PAGE) [Pavlova 2006]
pH optimum in Mycobacterium avium: 8.6 (activity assay with 1,2-dichloroethane) [Pavlova 2006]; 8.6 (activity assay with 1-bromobutane) [Pavlova 2006]
Temperature optimum in Mycobacterium avium: 20 °C (activity assay with 1,2-dichloroethane) [Pavlova 2006]
Cloning in Mycobacterium avium: the coding sequence is amplified in the pAL-781-dhmA vector, the vector pUC18-dhmAHis is propagated in Escherichia coli JM110, the dhmAHis gene is ligated into the vector pK4RP for expression in Rhodococcus erythropolis [Pavlova 2006]; phylogenetic analysis and tree [Nagata 2015]
Purification in Mycobacterium avium: the cell free extract of Rhodococcus erythropolis IAM1399 cells is purified on a BD TALON metal affinity resin [Pavlova 2006]
Names used in Mycobacterium avium: DhmA [Pavlova 2006, Nagata 2015]; haloalkane dehalogenase [Pavlova 2006, Chovancova 2007]; DhmA (phylogenetic analysis, subfamily HLD-I) [Chovancova 2007]; HLD [Nagata 2015]

Protein in Ancylobacter aquaticus: B8YPW8 (gene dhlA) [Kumar 2014]
Natural substrates and products in Ancylobacter aquaticus: 1,2-dichloroethane + H2O -> 2-chloroethanol + chloride [Kumar 2014]
Metals and ions in Ancylobacter aquaticus: no effect by EDTA, Ca2+, Cu2+, Fe2+, Mn2+, Mg2+, and Zn2+ at 1-5 mM [Kumar 2014]
Inhibitors (-) in Ancylobacter aquaticus: SDS (76% inhibition at 1%, 94% at 5%) [Kumar 2014]; Triton X100 (35% inhibition at 1%, 83% at 5%) [Kumar 2014]; Tween 80 (26% inhibition at 1%, 75% at 5%) [Kumar 2014]; Urea (79% inhibitin at 4 M, 93% at 8 M) [Kumar 2014]
KM in Ancylobacter aquaticus: Michaelis-Menten kinetics [Kumar 2014]; 0.842 mM for 1,2-Dichloroethane (pH 9.0, 37°C, recombinant enzyme) [Kumar 2014]
kcat in Ancylobacter aquaticus: 2.37 s-1 for 1,2-Dichloroethane (pH 9.0, 37°C, recombinant enzyme) [Kumar 2014]
kcat/KM in Ancylobacter aquaticus: 2.8 mM-1 s-1 for 1,2-Dichloroethane (pH 9.0, 37°C, recombinant enzyme) [Kumar 2014]
Specific activity in Ancylobacter aquaticus: 92.3 µmol/min/mg (purified recombinant enzyme, substrate 1,2-dichloroethane, pH 9.0, 37°C) [Kumar 2014]
Function in Ancylobacter aquaticus: evolution (the enzyme belongs to the alpha/beta hydrolase family with a catalytic triad composed of Asp-His-Asp in its active site) [Kumar 2014]; three-dimensional enzyme structure analysis modeling [Kumar 2014]
Subunits in Ancylobacter aquaticus: x * 35000, recombinant enzyme, SDS-PAGE, x * 35144, sequence calculation [Kumar 2014]; three-dimensional enzyme structure analysis modeling [Kumar 2014]
Molecular weight in Ancylobacter aquaticus: 35000 Da (x * 35000, recombinant enzyme, SDS-PAGE, x * 35144, sequence calculation) [Kumar 2014]; 35144 Da (x * 35000, recombinant enzyme, SDS-PAGE, x * 35144, sequence calculation) [Kumar 2014]
pH optimum in Ancylobacter aquaticus: 9 [Kumar 2014]
pH range in Ancylobacter aquaticus: 3-11 (activity range, profile overview) [Kumar 2014]
Temperature optimum in Ancylobacter aquaticus: 37 °C [Kumar 2014]
Temperature range in Ancylobacter aquaticus: 25-65 °C (activity range, profile overview) [Kumar 2014]
pI in Ancylobacter aquaticus: 4.65 (sequence calculation) [Kumar 2014]
Thermal stability in Ancylobacter aquaticus: 37 °C (purified recombinant enzyme, loss of 20% activity within 24 h) [Kumar 2014]; 50 °C (purified recombinant enzyme retains approximately 50% of its activity after 1 h of incubation at 50°C, inactivation after 4 h) [Kumar 2014]; 70 °C (purified recombinant enzyme inactivation within 1 h) [Kumar 2014]
Cloning in Ancylobacter aquaticus: gene dhlA, DNA and amino acid sequence determination and analysis, sequence comparisons and phylogenetic analysis, overexpression in Escherichia coli strain BL21(DE3) [Kumar 2014]
Purification in Ancylobacter aquaticus: recombinant enzyme 28.1fold from Escherichia coli strain BL21(DE3) by ultrafiltration, anion exchange chromatography, and gel filtration [Kumar 2014]
Names used in Ancylobacter aquaticus: DhlA [Kumar 2014]

Protein in Pseudomonas sp.: E4M [Damborsky 1997]; isolated from contaminated sites in Africa, growth on 1,2-dichloroethane as sole carbon source [Olaniran 2004]
Reaction and mechanism in Pseudomonas sp.: 1-haloalkane + H2O = a primary alcohol + halide (distinction of 3 different substrate classes for haloalkane dehalogenases after profound statistical reaction rate analysis) [Damborsky 1997]
Substrates and products in Pseudomonas sp.: 1,1,2-trichloroethane + H2O -> ? + chloride [Olaniran 2004]; 1,2-dichloroethane + H2O -> 2-chloroethanol + chloride [Olaniran 2004]; dichloromethane + H2O -> ? + chloride [Olaniran 2004]; monochloroacetic acid + H2O -> glycolate + chloride [Olaniran 2004]; tetrachloromethane + H2O -> ? + chloride [Olaniran 2004]; trichloroacetic acid + H2O -> ? + chloride [Olaniran 2004]; trichloromethane + H2O -> ? + chloride [Olaniran 2004]
Specific activity in Pseudomonas sp.: broad statistical overview over reaction rates of several substrates [Damborsky 1997]; 70 µmol/min/mg (substrate trichloroethane, 35°C, pH 9.0, activity of crude extract) [Olaniran 2004]; 71 µmol/min/mg (substrate trichloroacetic acid, 35°C, pH 7.5, activity of crude extract) [Olaniran 2004]; 94 µmol/min/mg (substrate monochloroacetic acid, 35°C, pH 7.5, activity of crude extract) [Olaniran 2004]; 105 µmol/min/mg (substrate tetrachloromethane, 35°C, pH 9.0, activity of crude extract) [Olaniran 2004]; 129 µmol/min/mg (substrate dichloromethane, 35°C, pH 9.0, activity of crude extract) [Olaniran 2004]; 130 µmol/min/mg (substrate trichloroethane, 35°C, pH 7.5, activity of crude extract) [Olaniran 2004]; 130 µmol/min/mg (substrate trichloromethane, 35°C, pH 9.0, activity of crude extract) [Olaniran 2004]; 166 µmol/min/mg (substrate 1,2-dichloroethane, 35°C, pH 9.0, activity of crude extract) [Olaniran 2004]; 175 µmol/min/mg (substrate dichloromethane, 35°C, pH 7.5, activity of crude extract) [Olaniran 2004]; 176 µmol/min/mg (substrate tetrachloromethane, 35°C, pH 7.5, activity of crude extract) [Olaniran 2004]; 188 µmol/min/mg (substrate trichloromethane, 35°C, pH 7.5, activity of crude extract) [Olaniran 2004]; 247 µmol/min/mg (substrate trichloroacetic acid, 35°C, pH 9.0, activity of crude extract) [Olaniran 2004]; 282 µmol/min/mg (substrate 1,2-dichloroethane, 35°C, pH 7.5, activity of crude extract) [Olaniran 2004]; 346 µmol/min/mg (substrate monochloroacetic acid, 35°C, pH 9.0, activity of crude extract) [Olaniran 2004]

Protein in Mesorhizobium loti: studied in [Sato 2005, Westerbeek 2012]; dhaA (Q98C03) [Chovancova 2007, Nagata 2015]
Natural substrates and products in Mesorhizobium loti: 1-haloalkane + H2O -> a primary alcohol + halide (subfamily HLD-II, substrates larger, beta-substituted) [Chovancova 2007]
Substrates and products in Mesorhizobium loti: 1,3-dibromopropane + H2O -> 3-bromopropanol + bromide (700% of the activity with 1-chlorobutane) [Sato 2005]; 1-bromobutane + H2O -> n-butanol + bromide (630% of the activity with 1-chlorobutane) [Sato 2005]; 1-chlorobutane + H2O -> n-butanol + chloride [Sato 2005]; 1-chlorodecane + H2O -> n-decanol + chloride (110% of the activity with 1-chlorobutane) [Sato 2005]; 1-chlorohexane + H2O -> n-hexanol + chloride (110% of the activity with 1-chlorobutane) [Sato 2005]; 1-chloropentane + H2O -> n-pentanol + chloride (120% of the activity with 1-chlorobutane) [Sato 2005]; 3-chloro-2-methylpropene + H2O -> 2-methylpropene-3-ol + chloride (270% of the activity with 1-chlorobutane) [Sato 2005]; bromocyclohexane + H2O -> cyclohexanol + bromide (420% of the activity with 1-chlorobutane) [Sato 2005]; chlorocyclohexane + H2O -> cyclohexanol + chloride (620% of the activity with 1-chlorobutane) [Sato 2005]; the enzyme catalyses the conversion of prochiral short-chain dihaloalkanes and a meso dihaloalkane, yielding enantioenriched haloalcohols, single enzyme tandem conversion of a prochiral or meso dihaloalkane to chiral haloalcohol and prochiral or meso diol, substrate specificity, overview. Poor activity with 1,2,3-trichloropropane, 1,3-dibromo-2-methylpropane, 1,3-dibromo-2-phenylpropane, and meso-2,3-dibromobutane [Westerbeek 2012]
KM in Mesorhizobium loti: substrate specificity and kinetics, overview [Westerbeek 2012]
Function in Mesorhizobium loti: evolution (the enzyme belongs to the alpha/beta-hydrolase superfamily, subgroup II of HLDs) [Nagata 2015]
pH optimum in Mesorhizobium loti: 8.2 (assay at) [Westerbeek 2012]
Temperature optimum in Mesorhizobium loti: 30 °C (assay at) [Westerbeek 2012]
Cloning in Mesorhizobium loti: recombinant expression as N-terminally His-tagged enzyme in Escherichia coli TOP10 [Westerbeek 2012]; phylogenetic analysis and tree [Nagata 2015]
Purification in Mesorhizobium loti: recombinant N-terminally His-tagged enzyme from Escherichia coli TOP10 by nickel affinity chromatography [Westerbeek 2012]
Application in Mesorhizobium loti: synthesis (haloalkane dehalogenases can be used for the production of highly enantioenriched haloalcohols) [Westerbeek 2012]
Names used in Mesorhizobium loti: dmlA [Sato 2005, Westerbeek 2012, Nagata 2015]; dmlA (phylogenetic analysis, subfamily HLD-II) [Chovancova 2007]; haloalkane dehalogenase [Chovancova 2007]; HLD [Nagata 2015]

Protein in Bradyrhizobium japonicum USDA 110: strain USDA110 [Sato 2005]; dhaA (P59337) (strain USDA110) [Jesenska 2009]; gene dbjA [Koudelakova 2011, Koudelakova 2013]; dhaA (P59337) [Chaloupkova 2011, Nagata 2015]; studied in [Westerbeek 2012]
Substrates and products in Bradyrhizobium japonicum USDA 110: 1,2-dibromoethane + H2O -> 2-bromoethanol + bromide (1100% of the activity with 1-chlorobutane) [Sato 2005]; 1-bromobutane + H2O -> n-butanol + bromide (180% of the activity with 1-chlorobutane) [Sato 2005]; 1-chlorobutane + H2O -> n-butanol + chloride [Sato 2005]; 1-chlorohexane + H2O -> n-hexanol + chloride (210% of the activity with 1-chlorobutane) [Sato 2005]; 3-chloro-2-methylpropene + H2O -> 2-methylpropene-3-ol + chloride (320% of the activity with 1-chlorobutane) [Sato 2005]; 1,2,3-trichloropropane + H2O -> ? [Koudelakova 2011, Westerbeek 2012]; 1,2-dichloropropane + H2O -> ? [Koudelakova 2011]; 1-chlorobutane + H2O -> 1-butanol + chloride [Koudelakova 2011]; 1-iodobutane + H2O -> 1-butanol + iodide [Koudelakova 2011]; substrate specificity, overview [Koudelakova 2011]; 1-iodohexane + H2O -> 1-hexanol + iodide [Chaloupkova 2011]; 2-bromobutane + H2O -> 2-butanol + bromide [Chaloupkova 2011]; 2-bromopentane + H2O -> 2-pentanol + bromide [Chaloupkova 2011]; ethyl 2-bromobutyrate + H2O -> ? [Chaloupkova 2011]; the pH does not have any effect on enantiodiscriminination of DbjA, but a decrease in temperature results in significantly enhanced enantioselectivity [Chaloupkova 2011]; 1,3-dibromo-2-methylpropane + H2O -> 3-bromo-2-methylpropan-1-ol + bromide (desymmetrisation of a dihaloalkane is followed by kinetic resolution of the chiral haloalcohol that is produced in the first step, increase of the enantiomeric excess of the respective haloalcohol) [Westerbeek 2012]; meso-2,3-dibromobutane + H2O -> ? [Westerbeek 2012]; the enzyme catalyses the conversion of prochiral short-chain dihaloalkanes and a meso dihaloalkane, yielding enantioenriched haloalcohols, single enzyme tandem conversion of a prochiral or meso dihaloalkane to chiral haloalcohol and prochiral or meso diol, substrate specificity, overview [Westerbeek 2012]

References:
[Keuning 1985] Keuning, S.; Janssen, D.B.; Witholt, B. Purification and characterization of hydrolytic haloalkane dehalogenase from Xanthobacter autotrophicus GJ10 (1985), J. Bacteriol., 163, 635-639.
[Scholtz 1987] Scholtz, R.; Leisinger, T.; Suter, F.; Cook, A.M. Characterization of 1-chlorohexane halidohydrolase, a dehalogenase of wide substrate range from an Arthrobacter sp (1987), J. Bacteriol., 169, 5016-5021.
[Franken 1991] Franken, S.M.; Rozeboom, H.J.; Kalk, K.H.; Dijkstra, B.W. Crystal structure of haloalkane dehalogenase: an enzyme to detoxify halogenated alkanes (1991), EMBO J., 10, 1297-1302.
[Verschueren 1993a] Verschueren, K.H.G.; Franken, S.M.; Rozeboom, H.J.; Kalk, K.H.; Dijkstra, B.W. Non-covalent binding of the heavy atom compound [Au(CN)2]- at the halide binding site of haloalkane dehalogenase from Xanthobacter autotrophicus GJ10 (1993), FEBS Lett., 323, 267-270.
[Verschueren 1993b] Verschueren, K.H.G.; Franken, S.M.; Rozeboom, H.J.; Kalk, K.H.; Dijkstra, B.W. Refined X-ray structures of haloalkane dehalogenase at pH 6.2 and pH 8.2 and implications for the reaction mechanism (1993), J. Mol. Biol., 232, 856-872.
[Verschueren 1993c] Verschueren, K.H.G.; Seljee, F.; Rozeboom, H.J.; Kalk, K.H.; Dijkstra, B.W. Crystallographic analysis of the catalytic mechanism of haloalkane dehalogenase (1993), Nature, 363, 693-698.
[Prince 1994] Prince, R.C. Haloalkane dehalogenase caught in the act (1994), Trends Biochem. Sci., 19, 3-4.
[Rozeboom 1988] Rozeboom, H.J.; Kingma, J.; Janssen, D.B.; Dijkstra, B.W. Crystallization of haloalkane dehalogenase from Xanthobacter autotrophicus GJ10 (1988), J. Mol. Biol., 200, 611-612.
[Schanstra 1996] Schanstra, J.P.; Ridder, I.S.; Heimeriks, G.J.; Rink, R.; Poelarends, G.J.; Kalk, K.H.; Dijkstra, B.W.; Janssen, D.B. Kinetic characterization and X-ray structure of a mutant of haloalkane dehalogenase with higher catalytic activity and modified substrate range (1996), Biochemistry, 35, 13185-13195.
[Damborsky 1997] Damborsky, J.; Nyandoroh, M.G.; Nemec, M.; Holoubek, I.; Bull, A.T.; Hardman, D.J. Some biochemical properties and the classification of a range of bacterial haloalkane dehalogenases (1997), Biotechnol. Appl. Biochem., 26, 19-25.
[Nagata 1999] Nagata, Y.; Hynkova, K.; Damborsky, J.; Takagi, M. Construction and characterization of histidine-tagged haloalkane dehalogenase (LinB) of a new substrate class from a gamma-hexachlorocyclohexane-degrading bacterium, Sphingomonas paucimobilis UT26 (1999), Protein Expr. Purif., 17, 299-304.
[Nagata 1997] Nagata, Y.; Miyauchi, K.; Damborsky, J.; Manova, K.; Ansorgova, A.; Takagi, M. Purification and characterization of a haloalkane dehalogenase of a new substrate class from a gamma-hexachlorocyclohexane-degrading bacterium, Sphingomonas paucimobilis UT26 (1997), Appl. Environ. Microbiol., 63, 3707-3710.
[Pries 1995] Pries, F.; Kingma, J.; Krooshof, G.H.; Jeronimus-Stratingh, C.M.; Bruins, A.; Janssen, D.B. Histidine 289 is essential for hydrolysis of the alkyl-enzyme intermediate of haloalkane dehalogenase (1995), J. Biol. Chem., 270, 10405-10411.
[Krooshof 1998] Krooshof, G.H.; Ridder, I.S.; Tepper, A.W.J.; Vos, G.J.; Rozeboom, H.J.; Kalk, K.H.; Dijkstra, B.W.; Janssen, D.B. Kinetic analysis and X-ray structure of haloalkane dehalogenase with a modified halide-binding site (1998), Biochemistry, 37, 15013-15023.
[Schindler 1999] Schindler, J.F.; Naranjo, P.A.; Honaberger, D.A.; Chang, C.H.; Brainard, J.R.; Vanderberg, L.A.; Unkefer, C.J. Haloalkane dehalogenases: steady-state kinetics and halide inhibition (1999), Biochemistry, 38, 5772-5778.
[Marek 2000] Marek, J.; Vevodova, J.; Smatanova, I.K.; Nagata, Y.; Svensson, L.A.; Newman, J.; Takagi, M.; Damborsky, J. Crystal structure of a haloalkane dehalogenase from Sphingomonas paucimobilis UT26 (2000), Biochemistry, 39, 14082-14086.
[Smatanova 1999] Smatanova, I.; Nagata, Y.; Svensson, L.A.; Takagi, M.; Marek, J. Crystallization and preliminary X-ray diffraction analysis of a haloalkane dehalogenase LinB from Sphingomonas paucimobilis UT26 (1999), Acta Crystallogr. Sect. D, 55, 1231-1233.
[Damborsky 1999] Damborsky, J.; Koca, J. Analysis of the reaction mechnism and substrate specificity of haloalkane dehalogenases by sequential and structural comparisons (1999), Protein Eng., 12, 989-998.
[Lau 2000] Lau, E.Y.; Kahn, K.; Bash, P.A.; Bruice, T.C. The importance of reactant positioning in enzyme catalysis: a hybrid quantum mechanics /molecular mechanics study of a haloalkane dehalogenase (2000), Proc. Natl. Acad. Sci. USA, 97, 9937-9942.
[Kmunicek 2001] Kmunicek, J.; Luengo, S.; Gago, F.; Ortiz, A.R.; Wade, R.C.; Damborsky, J. Comparative binding energy analysis of the substrate specificity of haloalkane dehalogenase from Xanthobacter autotrophicus GJ10 (2001), Biochemistry, 40, 8905-8917.
[Bohac 2002] Bohac, M.; Nagata, Y.; Prokop, M.; Monincova, M.; Tsuda, M.; Koca, J.; Damborsky, J. Halide-stabilizing residues of haloalkane dehalogenases studied by quantum mechanic calculations and site-directed mutagenesis (2002), Biochemistry, 41, 14272-14280.
[Oakley 2002] Oakley, A.J.; Prokop, Z.; Bohac, M.; Kmunicek, J.; Jedlicka, T.; Monincova, M.; Kuta-Smatanova, I.; Nagata, Y.; Damborsky, J.; Wilce, M.C.J. Exploring the structure and activity of haloalkane dehalogenase from Sphingomonas paucimobilis UT26: evidence for product- and water-mediated inhibition (2002), Biochemistry, 41, 4847-4855.
[Oakley 2004] Oakley, A.J.; Klvana, M.; Otyepka, M.; Nagata, Y.; Wilce, M.C.J.; Damborsky, J. Crystal structure of haloalkane dehalogenase LinB from Sphingomonas paucimobilis UT26 at 0.95 A resolution: dynamics of catalytic residues (2004), Biochemistry, 43, 870-878.
[Chaloupkova 2003] Chaloupkova, R.; Sykorova, J.; Prokop, Z.; Jesenska, A.; Moninkova, M.; Pavlova, M.; Tsuda, M.; Nagata, Y.; Damborsky, J. Modification of acivity and specificity of haloalkane dehalogenase from Sphingomonas paucimobilis UT26, by engineering of its entrance tunnel (2003), J. Biol. Chem., 278, 52622-52628.
[Nagata 2005] Nagata, Y.; Prokop, Z.; Sato, Y.; Jerabek, P.; Kumar, A.; Ohtsubo, Y.; Tsuda, M.; Damborsky, J. Degradation of beta-hexachlorocyclohexane by haloalkane dehalogenase LinB from Sphingomonas paucimobilis UT26 (2005), Appl. Environ. Microbiol., 71, 2183-2185.
[Sato 2005] Sato, Y.; Monincova, M.; Chaloupkova, R.; Prokop, Z.; Ohtsubo, Y.; Minamisawa, K.; Tsuda, M.; Damborsky, J.; Nagata, Y. Two rhizobial strains, Mesorhizobium loti MAFF303099 and Bradyrhizobium japonicum USDA110, encode haloalkane dehalogenases with novel structures and substrate specificities (2005), Appl. Environ. Microbiol., 71, 4372-4379.
[Kmunicek 2005] Kmunicek, J.; Hynkova, K.; Jedlicka, T.; Nagata, Y.; Negri, A.; Gago, F.; Wade, R.C.; Damborsky, J. Quantitative analysis of substrate specificity of haloalkane dehalogenase LinB from Sphingomonas paucimobilis UT26 (2005), Biochemistry, 44, 3390-3401.
[Olaniran 2004] Olaniran, A.O.; Pillay, D.; Pillay, B. Haloalkane and haloacid dehalogenase from aerobic bacterial isolates indigenous to contaminated sites in Africa demonstrate diverse substrate specificities (2004), Chemosphere, 55, 27-33.
[Pavlova 2006] Pavlova, M.; Klva?a, M.; Jesenska, A.; Prokop, Z.; Kone?na, H.; Sato, T.; Tsuda, M.; Nagata, Y.; Damborsky, J. The identification of catalytic pentad in the haloalkane dehalogenase DhmA from Mycobacterium avium N85: Reaction mechanism and molecular evolution (2006), J. Struct. Biol., 157, 384-392.
[Nakamura 2006] Nakamura, T.; Zamocky, M.; Zdrahal, Z.; Chaloupkova, R.; Monincova, M.; Prokop, Z.; Nagata, Y.; Damborsky, J. Expression of glycosylated haloalkane dehalogenase LinB in Pichia pastoris (2006), Protein Expr. Purif., 46, 85-91.
[Chovancova 2007] Chovancova, E.; Kosinski, J.; Bujnicki, J.M.; Damborsky, J. Phylogenetic analysis of haloalkane dehalogenases (2007), Proteins, 67, 305-316.
[Jesenska 2009] Jesenska, A.; Sykora, J.; Olzynska, A.; Brezovsky, J.; Zdrahal, Z.; Damborsky, J.; Hof, M. Nanosecond time-dependent Stokes shift at the tunnel mouth of haloalkane dehalogenases (2009), J. Am. Chem. Soc., 131, 494-501.
[Murugan 2009] Murugan, N.A.; Agren, H. 1,2-dichloroethane in haloalkane dehalogenase protein and in water solvent: a case study of confinement effect on structural and dynamical properties (2009), J. Phys. Chem. B, 113, 3257-3263.
[Mena-Benitez 2008] Mena-Benitez, G.L.; Gandia-Herrero, F.; Graham, S.; Larson, T.R.; McQueen-Mason, S.J.; French, C.E.; Rylott, E.L.; Bruce, N.C. Engineering a catabolic pathway in plants for the degradation of 1,2-dichloroethane (2008), Plant Physiol., 147, 1192-1198.
[Koudelakova 2011] Koudelakova, T.; Chovancova, E.; Brezovsky, J.; Monincova, M.; Fortova, A.; Jarkovsky, J.; Damborsky, J. Substrate specificity of haloalkane dehalogenases (2011), Biochem. J., 435, 345-354.
[Chaloupkova 2011] Chaloupkova, R.; Prokop, Z.; Sato, Y.; Nagata, Y.; Damborsky, J. Stereoselectivity and conformational stability of haloalkane dehalogenase DbjA from Bradyrhizobium japonicum USDA110: the effect of pH and temperature (2011), FEBS J., 278, 2728-2738.
[Westerbeek 2012] Westerbeek, A.; van Leeuwen, J.; Szymanski, W.; Feringa, B.; Janssen, D. Haloalkane dehalogenase catalysed desymmetrisation and tandem kinetic resolution for the preparation of chiral haloalcohols (2012), Tetrahedron, 68, 7645-7650.
[Nagata 2015] Nagata, Y.; Ohtsubo, Y.; Tsuda, M. Properties and biotechnological applications of natural and engineered haloalkane dehalogenases (2015), Appl. Microbiol. Biotechnol., 99, 9865-9881.
[Koudelakova 2013] Koudelakova, T.; Bidmanova, S.; Dvorak, P.; Pavelka, A.; Chaloupkova, R.; Prokop, Z.; Damborsky, J. Haloalkane dehalogenases: biotechnological applications (2013), Biotechnol. J., 8, 32-45.
[Kumar 2014] Kumar, A.; Pillay, B.; Olaniran, A.O. Cloning, expression, purification and three-dimensional structure prediction of haloalkane dehalogenase from a recently isolated Ancylobacter aquaticus strain UV5 (2014), Protein Expr. Purif., 99, 10-17.
[Kokkonen 2018] Kokkonen, P.; Bednar, D.; Dockalova, V.; Prokop, Z.; Damborsky, J. Conformational changes allow processing of bulky substrates by a haloalkane dehalogenase with a small and buried active site (2018), J. Biol. Chem., 293, 11505-11512 .
[Daud 2019] Daud, N.H.; Leow, T.C.; Oslan, S.N.; Salleh, A.B. A Novel mini protein design of haloalkane dehalogenase (2019), Mol. Biotechnol., 61, 477-488 .